A KEGG ortholog group

Pathways:
* Cell cycle - yeast (map04111)
* Meiosis - yeast (map04113)

Functional classification:
* KEGG Orthology (KO) > Brite Hierarchies > Protein families: genetic information processing > DNA replication proteins
* DNA replication proteins > Eukaryotic type > DNA Replication Initiation Factors > DDK (Dbf-4 dependent kinase)

This ortholog is regulatory subunit for Cdc7p protein kinase.
KEGG ortholog K02309
Symbol: DBF4

Genes in model organisms:
* Saccharomyces cerevisiae (budding yeast): DBF4
* Schizosaccharomyces pombe (fission yeast): dfp1

References:
* Duncker BP et al. An N-terminal domain of Dbf4p mediates interaction with both origin recognition complex (ORC) and Rad53p and can deregulate late origin firing. Proc Natl Acad Sci U S A 99:16087-92 (2002) doi:10.1073/pnas.252093999
* Chen YC and Weinreich M. Dbf4 regulates the Cdc5 Polo-like kinase through a distinct non-canonical binding interaction. J Biol Chem 285:41244-54 (2010) doi:10.1074/jbc.M110.155242
